DGAT2 (Homo sapiens): relations recorded in HumanCyc
These relations were computed from reaction records, so a cited paper may support only one of the underlying steps.

DGAT2 catalyses a step that follows the step catalysed by CEL; LIPC; LIPE [PMID 8812477]; LIPF; LIPG; LPL [PMID 1969408, 11481335]; PLCB1; PLCB2 [PMID 1644792]; PLCB3 [PMID 1644792, 2167438, 7607669, 7612006, 7633416, 7789993 and 17 more]; PLCB4 [PMID 1644792, 2167438, 7607669, 7612006, 7633416, 7789993 and 17 more]; PLCD1 [PMID 1644792, 2167438, 7607669, 7612006, 7633416, 7789993 and 18 more]; PLCD3 [PMID 1644792, 2167438, 7607669, 7612006, 7633416, 7789993 and 17 more]; PLCD4 [PMID 1644792, 2167438, 7607669, 7612006, 7633416, 7789993 and 21 more]; PLCE1 [PMID 1644792, 2167438, 7607669, 7612006, 7633416, 7789993 and 17 more]; PLCG1 [PMID 1644792, 2167438, 7607669, 7612006, 7633416, 7789993 and 17 more]; PLCG2 [PMID 1644792, 2167438, 7607669, 7612006, 7633416, 7789993 and 19 more]; PLCH1 [PMID 1644792, 2167438, 7607669, 7612006, 7633416, 7789993 and 17 more]; PLCH2 [PMID 1644792, 2167438, 7607669, 7612006, 7633416, 7789993 and 17 more]; PLCZ1 [PMID 1644792, 2167438, 7607669, 7612006, 7633416, 7789993 and 17 more]; PNLIP [PMID 10769148]; PNLIPRP2; PNLIPRP3; PNPLA2 [PMID 9756920, 11481335, 14521909, 15364929, 15671038, 20034933 and 1 more]; PNPLA3 [PMID 9756920, 11481335, 14521909, 15364929, 15671038, 20034933 and 1 more]; PNPLA4 [PMID 11481335, 11672446, 14521909, 15364929, 17603008].
DGAT2 catalyses a step that follows the step catalysed by SAMD8 [PMID 9756920, 11481335, 14521909, 15671038, 19506037, 28120887 and 1 more]; SGMS1 [PMID 11481335, 14685263, 17449912]; SGMS2.
DGAT2 catalyses a step that precedes the step catalysed by AACS [PMID 7061490, 9756920, 10843999, 11481335, 11672446, 12623130 and 4 more]; ABHD14B [PMID 31478652]; ACAA1 [PMID 6766863, 11330072]; ACAA2 [PMID 18371312]; ACAT1 [PMID 5725512, 17371050]; ACAT2 [PMID 11481335, 15733928]; ACLY [PMID 1371749, 2295639, 9756920, 11481335, 11672446, 14521909 and 8 more]; ACSBG1 [PMID 9756920, 10954726, 11481335, 11672446, 12975357, 14521909 and 2 more]; ACSBG2 [PMID 9756920, 10954726, 11481335, 11672446, 12975357, 14521909 and 4 more]; ACSF3 [PMID 21846720]; ACSL1 [PMID 1531127, 9756920, 10548543, 11481335, 11672446, 14521909 and 4 more]; ACSL3 [PMID 1531127, 9756920, 10548543, 11481335, 11672446, 11889465 and 8 more]; ACSL6 [PMID 9756920, 10548543, 11481335, 11672446, 14521909, 15655248 and 3 more]; ACSM1 [PMID 10434065, 11470804]; ACSM3; ACSM4; ACSM5; ACSM6; ACSS1; ACSS2 [PMID 9756920, 10843999, 11481335, 11672446, 12623130, 14521909 and 1 more]; ACSS3; ALDH1B1; ALDH3A1 [PMID 6884990, 11481335, 12810727]; ALDH3B1 [PMID 6884990, 11481335, 12810727]; ALDH3B2 [PMID 6884990, 11481335, 12810727].
DGAT2 catalyses a step that precedes the step catalysed by ALDH6A1 [PMID 1527093, 10947204]; BCKDHA [PMID 2365818, 3718468, 9621512]; BCKDHB [PMID 2365818, 3718468, 9621512]; CEL; CPT1A [PMID 44, 3955080, 7551818, 7977144, 8214594, 8491807 and 30 more]; CPT1B [PMID 44, 3955080, 7551818, 7977144, 8214594, 8491807 and 30 more]; CPT1C [PMID 44, 3955080, 7551818, 7977144, 8214594, 8491807 and 29 more]; CPT2 [PMID 44, 1528846, 3955080, 7551818, 7977144, 8214594 and 30 more]; DBT [PMID 2365818, 3718468, 9621512]; DHTKD1 [PMID 23141293]; DLD [PMID 2365818, 3718468, 9621512]; HADHB [PMID 7639525]; LIPC; LIPE [PMID 8812477]; LIPF; LIPG; LPL [PMID 1969408, 11481335, 15910848, 25164810, 25745068]; PNLIP [PMID 10769148]; PNLIPRP2; PNLIPRP3; PNPLA2 [PMID 9756920, 11481335, 14521909, 15364929, 15671038, 20034933 and 1 more]; PNPLA3 [PMID 9756920, 11481335, 14521909, 15364929, 15671038, 20034933 and 1 more]; PNPLA4 [PMID 11481335, 11672446, 14521909, 15364929, 17603008]; SCP2 [PMID 10706581]; SLC27A2 [PMID 9756920, 10198260, 10479480, 10749848, 11481335, 11591435 and 10 more].
DGAT2 catalyses a step that precedes the step catalysed by SLC27A4 [PMID 9, 2009, 10518211, 11481335, 12856180, 15653672 and 5 more]; SLC27A5 [PMID 9756920, 10479480, 10749848, 11481335, 11672446, 11980911 and 6 more].